Reaction: adenosine 3',5'-bisphosphate + a cerebroside 3-sulfate + H(+) = 3'-phosphoadenylyl sulfate + a cerebroside
Mass and charge balanced.
Compounds:
- adenosine 3',5'-bisphosphate (MNXM1103458; chebi:58343), C10H11N5O10P2, charge -4, SMILES NC1=NC=NC2=C1N=CN2[C@@H]1O[C@H](COP(=O)([O-])[O-])[C@@H](OP(=O)([O-])[O-])[C@H]1O
- a cerebroside 3-sulfate (MNXM1562792; metacycM:Cerebroside-3-sulfates), C10H16NO11S*2, charge -1, SMILES [*]C(=O)N[C@@H](CO[C@@H]1O[C@H](CO)C(O)[C@H](OS(=O)(=O)[O-])[C@H]1O)[C@@H]([*])O
- H(+) (MNXM1; mnx:PROTON), H, charge 1, SMILES [H+]
- 3'-phosphoadenylyl sulfate (MNXM1104555; chebi:58339), C10H11N5O13P2S, charge -4, SMILES NC1=NC=NC2=C1N=CN2[C@@H]1O[C@H](COP(=O)([O-])OS(=O)(=O)[O-])[C@@H](OP(=O)([O-])[O-])[C@H]1O
- a cerebroside (MNXM96917; metacycM:Cerebrosides), C10H17NO8*2, charge 0, SMILES [*]C(=O)N[C@@H](CO[C@@H]1O[C@H](CO)C(O)[C@H](O)[C@H]1O)[C@@H]([*])O

The same reaction in each source database:
- MetaCyc: 3'-phosphoadenylyl-sulfate + a cerebroside => a cerebroside 3-sulfate + adenosine 3',5'-bisphosphate + H+

Names: galactosylceramide sulfotransferase
EC numbers: 2.8.2.11 (galactosylceramide sulfotransferase)
Source identifiers: MetaCyc GALACTOSYLCERAMIDE-SULFOTRANSFERASE-RXN
MetaNetX MNXR151177
